Pathway figure: Long Noncoding RNA UCA1 in Gastrointestinal Cancers: Molecular Regulatory Roles and Patterns, Mechanisms, and Interactions
Paper: Long Noncoding RNA UCA1 in Gastrointestinal Cancers: Molecular Regulatory Roles and Patterns, Mechanisms, and Interactions. Suaidah Ramli, et al. J Oncol. 2021;2021:5519720. PMC8055404, F3
Candidate Homo sapiens genes, from OCR of the figure and alias matching: CDH1, MTOR, EZH2, CTNNB1, MAPKAPK2

Caption: The signaling pathway associated with lncRNA UCA1 in GI cancer. LncRNA UCA1 induces EMT by regulating EMT key proteins. It also promotes the activation of PI3K/Akt/mTOR signaling pathway, ERK/MMP9 signaling pathway, ERK signaling pathway, Hippo pathway, WISP2/β-catenin signaling pathway, and MAPKAPK2/HSP27 signaling pathway by regulating their key proteins. Additionally, lncRNA UCA1 also interacts with EZH2 to regulate protein expression.
